MNXR119990: lipid A phosphoethanolamine transferase

Reaction: H(+) + lipid A (E. coli) + a phosphatidylethanolamine = lipid A hexaacyl 1-(2-aminoethyl diphosphate) (E. coli) + a 1,2-diacyl-sn-glycerol
Mass and charge balanced.
Compounds:
- H(+) (MNXM1; mnx:PROTON), H, charge 1, SMILES [H+]
- lipid A (E. coli) (MNXM4655; chebi:134257), C94H174N2O25P2, charge -4, SMILES CCCCCCCCCCCCCC(=O)O[C@H](CCCCCCCCCCC)CC(=O)O[C@@H]1[C@@H](NC(=O)C[C@@H](CCCCCCCCCCC)OC(=O)CCCCCCCCCCC)[C@H](OC[C@H]2O[C@H](OP(=O)([O-])[O-])[C@H](NC(=O)C[C@H](O)CCCCCCCCCCC)[C@@H](OC(=O)C[C@H](O)CCCCCCCCCCC)[C@@H]2O)O[C@H](CO)[C@H]1OP(=O)([O-])[O-]
- a phosphatidylethanolamine (MNXM734020; metacycM:L-1-PHOSPHATIDYL-ETHANOLAMINE), C7H12NO8P*2, charge 0, SMILES [*]C(=O)OC[C@H](COP(=O)([O-])OCC[NH3+])OC([*])=O
- lipid A hexaacyl 1-(2-aminoethyl diphosphate) (E. coli) (MNXM728635; chebi:87095), C96H181N3O28P3, charge -3, SMILES CCCCCCCCCCCCCC(=O)O[C@H](CCCCCCCCCCC)CC(=O)O[C@@H]1[C@@H](NC(=O)C[C@@H](CCCCCCCCCCC)OC(=O)CCCCCCCCCCC)[C@H](OC[C@H]2O[C@H](OP(=O)([O-])OP(=O)([O-])OCC[NH3+])[C@H](NC(=O)C[C@H](O)CCCCCCCCCCC)[C@@H](OC(=O)C[C@H](O)CCCCCCCCCCC)[C@@H]2O)O[C@H](CO)[C@H]1OP(=O)([O-])[O-]
- a 1,2-diacyl-sn-glycerol (MNXM738562; metacycM:DIACYLGLYCEROL), C5H6O5*2, charge 0, SMILES [*]C(=O)OC[C@H](CO)OC([*])=O
EC numbers: 2.7.8.43 (lipid A phosphoethanolamine transferase)

The same reaction in each source database:
- MetaCyc RXN-16283: a phosphatidylethanolamine + lipid A (E. coli) + H+ => a 1,2-diacyl-sn-glycerol + lipid A 1-(2-aminoethyl diphosphate) (E. coli)
